Virulence (pathway)

ModelSEED model template for archaea, version 6. Each reaction is followed by the functional roles that bring it into a model.

ATP + 2,3-Dihydroxybenzoate => PPi + (2,3-Dihydroxybenzoyl)adenylate (rxn01093; conditional)
  requires: 2,3-dihydroxybenzoate-AMP ligase (EC 2.7.7.58) [enterobactin] siderophore
S-Adenosyl-L-methionine + trans-Aconitate <=> S-Adenosyl-homocysteine + (E)-3-(Methoxycarbonyl)pent-2-enedioate (rxn04016; conditional)
  requires: Trans-aconitate 2-methyltransferase (EC 2.1.1.144)
S-Ribosylhomocysteine => Homocysteine + 4-5-dihydroxy-2-3-pentanedione (rxn05958; conditional)
  requires: S-ribosylhomocysteine lyase (EC 4.4.1.21)
2 H+ + phosphatidylserine didodecanoyl => CO2 + phosphatidylethanolamine didodecanoyl (rxn09197; conditional)
  requires: Phosphatidylserine decarboxylase (EC 4.1.1.65)
2 H+ + phosphatidylserine ditetradecanoyl => CO2 + phosphatidylethanolamine ditetradecanoyl (rxn09198; conditional)
  requires: Phosphatidylserine decarboxylase (EC 4.1.1.65)
2 H+ + phosphatidylserine ditetradec-7-enoyl => CO2 + phosphatidylethanolamine ditetradec-7-enoyl (rxn09199; conditional)
  requires: Phosphatidylserine decarboxylase (EC 4.1.1.65)
2 H+ + phosphatidylserine dihexadecanoyl => CO2 + phosphatidylethanolamine dihexadecanoyl (rxn09200; conditional)
  requires: Phosphatidylserine decarboxylase (EC 4.1.1.65)
2 H+ + phosphatidylserine dihexadec-9-enoyl => CO2 + phosphatidylethanolamine dihexadec-9enoyl (rxn09201; conditional)
  requires: Phosphatidylserine decarboxylase (EC 4.1.1.65)
2 H+ + phosphatidylserine dioctadecanoyl => CO2 + phosphatidylethanolamine dioctadecanoyl (rxn09202; conditional)
  requires: Phosphatidylserine decarboxylase (EC 4.1.1.65)
2 H+ + phosphatidylserine dioctadec-11-enoyl => CO2 + phosphatidylethanolamine dioctadec-11-enoyl (rxn09203; conditional)
  requires: Phosphatidylserine decarboxylase (EC 4.1.1.65)
Formate [cytosol] + 3 H+ [cytosol] + Ubiquinone-8 [cytosol] => CO2 [cytosol] + 2 H+ [extracellular] + Ubiquinol-8 [cytosol] (rxn10114; conditional)
2 H+ + Diisoheptadecanoylphosphatidylserine => CO2 + Diisoheptadecanoylphosphatidylethanolamine (rxn10232; conditional)
  requires: Phosphatidylserine decarboxylase (EC 4.1.1.65)
2 H+ + Dianteisoheptadecanoylphosphatidylserine => CO2 + Dianteisoheptadecanoylphosphatidylethanolamine (rxn10233; conditional)
  requires: Phosphatidylserine decarboxylase (EC 4.1.1.65)
2 H+ + Diisotetradecanoylphosphatidylserine => CO2 + Diisotetradecanoylphosphatidylethanolamine (rxn10234; conditional)
  requires: Phosphatidylserine decarboxylase (EC 4.1.1.65)
2 H+ + Diisopentadecanoylphosphatidylserine => CO2 + Diisopentadecanoylphosphatidylethanolamine (rxn10235; conditional)
  requires: Phosphatidylserine decarboxylase (EC 4.1.1.65)
2 H+ + Dianteisopentadecanoylphosphatidylserine => CO2 + Dianteisopentadecanoylphosphatidylethanolamine (rxn10236; conditional)
  requires: Phosphatidylserine decarboxylase (EC 4.1.1.65)
2 H+ + Diisohexadecanoylphosphatidylserine => CO2 + Diisohexadecanoylphosphatidylethanolamine (rxn10237; conditional)
  requires: Phosphatidylserine decarboxylase (EC 4.1.1.65)
Zn2+ [cytosol] + H+ [extracellular] + K+ [extracellular] <=> Zn2+ [extracellular] + H+ [cytosol] + K+ [cytosol] (rxn05315; conditional)
H+ [extracellular] + K+ [extracellular] + Cd2+ [cytosol] <=> H+ [cytosol] + K+ [cytosol] + Cd2+ [extracellular] (rxn05517; conditional)
  requires: Cobalt-zinc-cadmium resistance protein CzcD
Arsenate [cytosol] => Arsenate [extracellular] (rxn05506; conditional)
  requires: Arsenical pump membrane protein OR Arsenic efflux pump protein
Arsenite [cytosol] <=> Arsenite [extracellular] (rxn05507; conditional)
  requires: Arsenical pump membrane protein OR Arsenic efflux pump protein
Mg [cytosol] <=> Mg [extracellular] (rxn05616; conditional)
  requires: Magnesium transporter OR Magnesium and cobalt transport protein CorA